FMC1 (SGD:S000001360)
GO-CAM causal activity model. Organism: Saccharomyces cerevisiae S288C.

Annotated activities:
- FMC1 has no recorded molecular function [GO_REF:0000015]
- FMC1 acts in mitochondrial proton-transporting ATP synthase complex assembly [PMID 11096112]
- FMC1 acts in macroautophagy [PMID 19793921]
Other statements:
- FMC1 (located in mitochondrial matrix) [PMID 11096112]
- FMC1 (located in mitochondrion) [PMID 24769239]